Reaction: GTP + O-Phosphocholine-Rab1b-mantdGDP <-> O-Phosphocholine-Rab1b-GTP + mantdGDP (SABIO-RK)

Legionella pneumophila: enzyme, RAB1B (Q9H0U4), drrA (Q5ZSQ3). Source: Reversible phosphocholination of Rab proteins by Legionella pneumophila effector proteins (PMID 22307087).
  - GTP + O-Phosphocholine-Rab1b-mantdGDP => O-Phosphocholine-Rab1b-GTP + mantdGDP